Organism: Homo sapiens
Source: DisGeNet, disease

Members (2):
- CREBBP, EP300

Category: Rubinstein-Taybi Syndrome